LOXL4 (lysyl oxidase-like 4)
Signalling relations curated in SPIKE. Organism: Homo sapiens.

Interacts with: TRIP13 (IP) [PMID 16189514]; COL2A1 (IP) [PMID 16189514]